Ferrocytochrome (cpd00686) in ModelSEED biochemistry

formula C33H30FeN4O4, charge 2, mass 602.0

KEGG C00924; BiGG focytC, focytc, focytcc553

Formed in:
- NADPH + 2 Ferricytochrome <=> NADP + H+ + 2 Ferrocytochrome (rxn00079, EC 1.6.2.4)
- H2O + Niacin + 2 Ferricytochrome <=> 2 H+ + 2 Ferrocytochrome + 6-Hydroxynicotinate (rxn16315, EC 1.17.2.1)
Consumed in:
- 3 H+ + Nitrate + Ferrocytochrome <=> H2O + Nitrite + Ferricytochrome (rxn02205, EC 1.9.6.1)
- 3 H+ + Nitrate + 2 Ferrocytochrome <=> H2O + Nitrite + 2 Ferricytochrome (rxn11973, EC 1.9.6.1)